Regulon: CelR regulon
Species: Thermotoga neapolitana DSM 4359
Database: RegPrecise 3
Biological process: Cellobiose utilization
Effector: Cellobiose
Regulator family: LacI
Regulator locus tag: CTN_1353
Regulog: CelR - Thermotogales
Regulator type: Transcription factor
Regulation mode: repressor
Size: 13 genes in 5 operons
Method: comparative genomics reconstruction; positions are relative to the first gene's start codon

Regulated operons:
Operon cbpA-bglA
  Site: ATGAAAACATTTTCAC at -57 (score 6)
  cbpA (CTN_0783): Cellobiose phosphorylase (EC 2.4.1.-)
  bglA (CTN_0782): Beta-glucosidase A (EC 3.2.1.21)
Operon celE-celF-celG-celK-celL-celR
  Site: ATGTAAACATTTTCAC at -70 (score 5.7)
  celE (CTN_1348): Predicted cellobiose ABC transport system, sugar-binding protein
  celF (CTN_1349): Predicted cellobiose ABC transport system, permease protein 1
  celG (CTN_1350): Predicted cellobiose ABC transport system, permease protein 2
  celK (CTN_1351): Predicted cellobiose ABC transport system, ATP-binding protein 1
  celL (CTN_1352): Predicted cellobiose ABC transport system, ATP-binding protein 2
  celR (CTN_1353): Predicted regulator of cellobiose and glucan utilization, LacI family
Operon celQ
  Site: ATGAAAACATTTTCAT at 4 (score 6.2)
  celQ (CTN_0380): Putative alpha-glucosidase (EC 3.2.1.-)
Operon TM0312-TM0313
  Site: ATGAAAACATTTTCAA at -49 (score 5.8)
  TM0312 (CTN_0375): Predicted dehydrogenase in CelR regulon, COG0673
  TM0313 (CTN_0374): Predicted aldo/keto reductase in CelR regulon, COG4989
Operon cel12A-cel12B
  Site: ATGtAAAcATTTTCAT at 60 (score 5.9)
  cel12A (CTN_1106): cytoplasmic endo-1,4-beta-glucanase (EC 3.2.1.4)
  cel12B (CTN_1107): extracellular endo-1,4-beta-glucanase (EC 3.2.1.4)
